Organism: Homo sapiens

Regulation collected from pathway and interaction resources:
ITIH2 (Inter-alpha-trypsin inhibitor heavy chain H2) acts on [this gene product] [CellTalkDB, Cellinker, Fantom5, HPRD, Ramilowski2015, iTALK; PMID 10917520]
Signalling regulators without a cited paper, each activates [this gene product]: IGHV4-38-2, IGHV4-39 [KEGG]; KLRG1 [Wang]
GATA1 (Erythroid transcription factor) induces transcription of [this gene product] [ExTRI, NTNU.Curated, Pavlidis2021, SIGNOR, TRRUST, DoRothEA confidence D; PMID 11971001, 24639354]
SPI1 (Transcription factor PU.1) induces transcription of [this gene product] [ExTRI, PAZAR, Pavlidis2021, SIGNOR, TRRUST, DoRothEA confidence A; PMID 11971001, 24639354]
ELF1 (ETS-related transcription factor Elf-1) represses transcription of [this gene product] [SIGNOR, TRRUST, DoRothEA confidence D; PMID 11971001]
GATA2 (Endothelial transcription factor GATA-2) induces transcription of [this gene product] [ExTRI, NTNU.Curated, PAZAR, Pavlidis2021, TRRUST, DoRothEA confidence A; PMID 24639354]
USF1 (Upstream stimulatory factor 1) induces transcription of [this gene product] [RegNetwork, TRED, TRRUST, DoRothEA confidence A; PMID 11180124]
USF2 (Upstream stimulatory factor 2) induces transcription of [this gene product] [RegNetwork, TRED, TRRUST, DoRothEA confidence A; PMID 11180124]
YY1 (Transcriptional repressor protein YY1) induces transcription of [this gene product] [SIGNOR, TRRUST, DoRothEA confidence D; PMID 11971001]
Binding partners, no direction known: [this gene product] [HINT, HPRD; PMID 11531339, 15242605]; FCER1G [HINT, HPRD, InnateDB, Wang; PMID 15845448, 8752908]; IGHE [DIP, HINT, InnateDB; PMID 10917520, 11531339, 21516097, 34862384]; LYN [Cui2007, Wang]; MS4A2 [HPRD, Wang; PMID 1535625]

Intercellular roles and location: adhesion, cell adhesion, cell surface, extracellular, intracellular, plasma membrane, plasma membrane transmembrane, receptor, transmembrane

Target: FCER1A
Identifier: P12319
Protein name: High affinity immunoglobulin epsilon receptor subunit alpha